Regulation of Mitochondrial Respiratory Chain Biogenesis by Estrogens/Estrogen Receptors and Physiological, Pathological and Pharmacological Implications
Regulation of Mitochondrial Respiratory Chain Biogenesis by Estrogens/Estrogen Receptors and Physiological, Pathological and Pharmacological Implications. Jin-Qiang Chen, et al. Biochim Biophys Acta. ;1793(10):1540-1570. PMC2744640, Fig. 4

This proposed pathway is simultaneously initiated and performed within nuclei and mitochondria. Inside the nuclei, the E2-activated ERα and/or ERβ bind to the EREs and other relevant regulatory elements present in the promoter regions of several key transcription factors including NRF-1, NRF-2 and PGC-lα and activates their transcription. The increased expression of these transcriptional factors, in turn, stimulate the cooperate expression of nuclear genes encoding: A) a number of proteins factors involved in the replication, transcription and translations of mtDNA; B) the MRC proteins and MRC complex assembly proteins and C) several proteins of mitochondrial protein import machinery. These proteins are synthesized on cytosolic ribosomes, and imported into mitochondria via the mitochondrial protein import machinery. The enhanced expression of proteins of mitochondrial import machinery facilitates the mitochondrial import of proteins involved in the replication- transcription-translations of mtDNA, the nDNA-encoded MRC proteins and MRC complex assembly proteins, along with other mitochondrially localized proteins. Within mitochondria, the protein factors involved in mtDNA replication stimulate mtDNA replication and maintain/protection of mtDNA integrity. On the other hand, ERα and/or ERβ are imported into mitochondria. Once inside the mitochondria, E2 enhances their binding to the mtEREs within the regulatory region (i.e. D-loop) of mtDNA, to form the active transcription complexes in association with the transcriptional factors (e.g. Tfam, TFBIM and TFBIIM) and stimulating mtDNA transcription. The enhanced levels of protein factors involved in translation of mitochondrial mRNAs stimulate the translation of thirteen mtRNAs encoding MRC proteins. Both the newly imported, nDNA-encoded MRC subunits and the newly synthesized, mtDNA-encided MRC protein subunits are increasingly assembled into individual MRC complexes and ATP synthase by the increased MRC complex assembly proteins, resulting in increased MRC biogenesis and functions. The consequences of these processes are the increased production of mitochondrial energy in form of ATP and MRC-derived ROS. NRF-1, NRF-2, PGC-lα and Sp1 are the master players involved in the regulation of the majority of proteins and important factors involved in almost all aspects of MRC protein biogenesis. E2 and ERs act as the key “directors” for the entire pathway.The normal operation of this pathway is of physiological importance for the proper functions of a number of cell types and organs. Persistent over-stimulation or deficiency of E2/ER-mediated MRC biogenesis and functions can cause alterations in mitochondrial functions, resulting in over-abundance or deficiency of ATP and ROS. The changes in ATP and ROS levels and abnormal mitochondrial functions can also trigger retrograde regulation (e.g. redox-sensitive regulation) of the expression of nuclear genes involved a wide variety of physiological processes including oxidative response signaling pathways, various kinase-mediated pathways, cell cycle-related pathways and cell growth/death-related pathways. The combination of these E2/ER-mediated mitochondrial effects and the resulting retrograde regulation of expression of different types of nuclear genes have a number of physiological implications in different types of cells and organs. Persistent induction of these mitochondrial effects can exist in breast cells due to relatively higher levels of E2 and ERs in these cells, leading to over-abundance of these effects, which may contribute to increased cell proliferation and inhibition of apoptosis as well as resistance to anti-cancer drugs. These effects are relevant to estrogen-mediated carcinogenesis in human breast. On the other hand, stimulation of MRC biogenesis/functions by E2 and ERs are highly beneficial for providing the cells in brain, heart and the eye with sufficient MRC-derived energy for their proper functions. Maintenance of cell survival and inhibition of induced-apoptosis by E2/ER-mdiated MRC biogenesis and functions in neurons in brain, cardiomyocytes in heart and lens cells in the eye confer significant protection against AD and PD, heart diseases and the eye diseases (e.g. cataract formation).

Candidate Homo sapiens genes, from OCR of the figure and alias matching: SP1, NRF1, TFAM, PGC, MTIF2, MT-TA
